Reaction catalysed:
- [amino-group carrier protein]-C-terminal-gamma-(L-lysyl)-L-glutamate + 2-oxoglutarate = [amino-group carrier protein]-C-terminal-N-(1-carboxy-5-oxopentan-1-yl)-L-glutamine + L-glutamate
Rhea reactions: [amino-group carrier protein]-C-terminal-gamma-(L-lysyl)-L-glutamate + 2-oxoglutarate = [amino-group carrier protein]-C-terminal-N-(1-carboxy-5-oxopentan-1-yl)-L-glutamine + L-glutamate (RHEA:41952)
Cofactors recorded on its proteins: pyridoxal 5'-phosphate (12)
Pathways recorded on its proteins:
- Amino-acid biosynthesis; L-lysine biosynthesis via AAA pathway; L-lysine from L-alpha-aminoadipate (Thermus route) (12)
- Amino-acid biosynthesis; L-arginine biosynthesis (9)

Swiss-Prot proteins (12 in 12 organisms):
- Aeropyrum pernix (strain ATCC 700893 / DSM 11879 / JCM 9820 / NBRC 100138 / K1): lysJ (Q9YBY6)
- Deinococcus radiodurans (strain ATCC 13939 / DSM 20539 / JCM 16871 / CCUG 27074 / LMG 4051 / NBRC 15346 / NCIMB 9279 / VKM B-1422 / R1): lysJ (Q9RW75)
- Pyrobaculum aerophilum (strain ATCC 51768 / DSM 7523 / JCM 9630 / CIP 104966 / NBRC 100827 / IM2): lysJ (Q8ZV07)
- Pyrococcus abyssi (strain GE5 / Orsay): lysJ (Q9V1I4)
- Pyrococcus furiosus (strain ATCC 43587 / DSM 3638 / JCM 8422 / Vc1): lysJ (Q8U0B4)
- Pyrococcus horikoshii (strain ATCC 700860 / DSM 12428 / JCM 9974 / NBRC 100139 / OT-3): lysJ (O59401)
- Saccharolobus solfataricus (strain ATCC 35092 / DSM 1617 / JCM 11322 / P2) (Sulfolobus solfataricus): lysJ (Q7SI94)
- Sulfolobus acidocaldarius (strain ATCC 33909 / DSM 639 / JCM 8929 / NBRC 15157 / NCIMB 11770): lysJ (Q4JAP8)
- Sulfurisphaera tokodaii (strain DSM 16993 / JCM 10545 / NBRC 100140 / 7) (Sulfolobus tokodaii): lysJ (Q976K0)
- Thermococcus kodakarensis (strain ATCC BAA-918 / JCM 12380 / KOD1) (Pyrococcus kodakaraensis (strain KOD1)): lysJ (Q5JFW3)
- Thermus thermophilus (strain ATCC 27634 / DSM 579 / HB8): lysJ (Q5SHH5)
- Thermus thermophilus (strain ATCC BAA-163 / DSM 7039 / HB27): lysJ (Q93R93)

This is EC 2.6.1.118, [amino group carrier protein]-gamma-(L-lysyl)-L-glutamate aminotransferase.
Class: Transferases (EC 2.-.-.-) > Transferring nitrogenous groups (EC 2.6.-.-) > Transaminases (EC 2.6.1.-)
Comments:
- The enzyme participates in an L-lysine biosynthesis pathway in certain species of archaea and bacteria.
